Possible Homo sapiens genes, matched automatically to the figure's text: MCU, MAX, ATF6, MFN2

Caption: Our conceptual model hypothesizes that, following airway inflammation, TNFα induces an increase in airway smooth muscle (ASM) force generation and ATP consumption leading to increased mitochondrial O2 consumption and reactive oxygen species (ROS) production. TNFα-induced ROS formation leads to protein unfolding and selective activation of the pIRE1α/XBP1s endoplasmic reticulum (ER) stress pathway and a mitochondrial unfolded protein response (mtUPR). Downstream XBP1s mediates an increase in PGC1α, PINK1/Parkin expression resulting in increased Drp1 and reduced Mfn2 expression, which leads to mitochondrial fragmentation and mitophagy. Reduced Mfn2 also disrupts mitochondrial tethering to the ER, thereby decreasing mitochondrial Ca2+ influx. Increased PGC1α also promotes mitochondrial biogenesis and increased mitochondrial volume density. The homeostatic remodeling of mitochondria reduces O2 consumption and ROS formation by individual mitochondrion while still meeting the increased ATP demand. Thus, the energetic load of hyper-reactivity is shared across the mitochondrial pool within ASM cells.
Paper: Inflammation-Induced Protein Unfolding in Airway Smooth Muscle Triggers a Homeostatic Response in Mitochondria. Debanjali Dasgupta, et al. Int J Mol Sci. 2021 Jan;22(1):363. PMC7795579, Figure 1
Pathway figure: Inflammation-Induced Protein Unfolding in Airway Smooth Muscle Triggers a Homeostatic Response in Mitochondria
